iJN678: Phenylalanine tyrosine and tryptophan biosynthesis
Organism: Synechocystis sp. PCC 6803
27 reactions and 30 genes.

1. 3,4-Dihydroxyphenylethyleneglycol NAD+ oxidoreductase (34DHOXPEGOX), EC 1.1.1.1
   3,4-Dihydroxymandelaldehyde + H+ + NADH <-> 3,4-Dihydroxyphenylethyleneglycol + NAD+  (cytosol)
   Genes: sll0990

2. Aldehyde dehydrogenase (indole-3-acetaldehyde, NAD) (ALDD20x), EC 1.2.1.3
   H2O + Indole 3 acetaldehyde + NAD+ -> 2 H+ + Indole 3 acetate + NADH  (cytosol)
   Genes: slr0091

3. Catalase (CAT), EC 1.11.1.21, 1.11.1.6
   2 Hydrogen peroxide -> 2 H2O + O2  (cytosol)
   Genes: katG

4. Amidase (AMID3), EC 3.5.1.4
   H2O + Indole 3 acetamide -> Indole 3 acetate + Ammonium  (cytosol)
   Genes: nylA

5. Amidase (AMID2), EC 3.5.1.11, 3.5.1.4
   H2O + 2 Phenylacetamide -> Ammonium + Phenylacetic acid  (cytosol)
   Genes: nylA

6. 3-deoxy-D-arabino-heptulosonate 7-phosphate synthetase (DDPA), EC 2.5.1.54
   D-Erythrose 4-phosphate + H2O + Phosphoenolpyruvate -> 2-Dehydro-3-deoxy-D-arabino-heptonate 7-phosphate + Phosphate  (cytosol)
   Genes: ccmA

7. 3-dehydroquinate synthase (DHQS), EC 4.2.3.4
   2-Dehydro-3-deoxy-D-arabino-heptonate 7-phosphate -> 3-Dehydroquinate + Phosphate  (cytosol)
   Genes: aroB

8. 3-dehydroquinate dehydratase, irreversible (DHQTi), EC 4.2.1.10
   3-Dehydroquinate -> 3-Dehydroshikimate + H2O  (cytosol)
   Genes: aroQ or eno

9. Shikimate dehydrogenase (SHK3Dr), EC 1.1.1.25, 1.1.1.282
   3-Dehydroshikimate + H+ + NADPH -> NADP+ + Shikimate  (cytosol)
   Genes: aroE

10. Shikimate kinase (SHKK), EC 2.7.1.71
   ATP + Shikimate -> ADP + H+ + Shikimate 5-phosphate  (cytosol)
   Genes: aroK

11. 3-phosphoshikimate 1-carboxyvinyltransferase (PSCVT), EC 2.5.1.19
   Phosphoenolpyruvate + Shikimate 5-phosphate -> 5-O-(1-Carboxyvinyl)-3-phosphoshikimate + Phosphate  (cytosol)
   Genes: aroA

12. Chorismate synthase (CHORS), EC 4.2.3.5
   5-O-(1-Carboxyvinyl)-3-phosphoshikimate -> Chorismate + Phosphate  (cytosol)
   Genes: aroC

13. Chorismate mutase (CHORM), EC 5.4.99.5
   Chorismate -> Prephenate  (cytosol)
   Genes: aroH

14. Prephenate dehydrogenase (PPND), EC 1.3.1.12
   NAD+ + Prephenate -> 3-(4-Hydroxyphenyl)pyruvate + CO2 + NADH  (cytosol)
   Genes: tyrA

15. 4 Hydroxyphenylpyruvateoxygen oxidoreductase (34HPPOR), EC 1.13.11.27
   3-(4-Hydroxyphenyl)pyruvate + O2 -> CO2 + Homogentisate  (cytosol)
   Genes: ppd

16. Tyrosine transaminase (TYRTA), EC 2.6.1.57, 2.6.1.5, 2.6.1.9, 2.6.1.1
   2-Oxoglutarate + L-Tyrosine <-> 3-(4-Hydroxyphenyl)pyruvate + L-Glutamate  (cytosol)
   Genes: aspC or sll0480 or aspC or hisC or hisC

17. Phenylalanine transaminase (PHETA1), EC 2.6.1.57, 2.6.1.5, 2.6.1.9, 2.6.1.1
   2-Oxoglutarate + L-Phenylalanine <-> L-Glutamate + Phenylpyruvate  (cytosol)
   Genes: aspC or sll0480 or aspC or hisC or hisC

18. Phenylpyruvate:oxygen oxidoreductase (hydroxylating,decarboxylating) (PPOR), EC 1.13.11.27
   O2 + Phenylpyruvate -> 2-Hydroxyphenylacetate + CO2  (cytosol)
   Genes: ppd

19. Prephenate dehydratase (PPNDH), EC 4.2.1.91, 4.2.1.51
   H+ + Prephenate -> CO2 + H2O + Phenylpyruvate  (cytosol)
   Genes: pheA

20. Anthranilate synthase (ANS), EC 4.1.3.27
   Chorismate + L-Glutamine -> Anthranilate + L-Glutamate + H+ + Pyruvate  (cytosol)
   Genes: (trpE or trpE) and trpG

21. Anthranilate phosphoribosyltransferase (ANPRT), EC 2.4.2.18
   Anthranilate + 5-Phospho-alpha-D-ribose 1-diphosphate -> Diphosphate + N-(5-Phospho-D-ribosyl)anthranilate  (cytosol)
   Genes: trpD

22. Phosphoribosylanthranilate isomerase (irreversible) (PRAIi), EC 5.3.1.24
   N-(5-Phospho-D-ribosyl)anthranilate -> 1-(2-Carboxyphenylamino)-1-deoxy-D-ribulose 5-phosphate  (cytosol)
   Genes: trpF

23. Indole-3-glycerol-phosphate synthase (IGPS), EC 4.1.1.48
   1-(2-Carboxyphenylamino)-1-deoxy-D-ribulose 5-phosphate + H+ -> C'-(3-Indolyl)-glycerol 3-phosphate + CO2 + H2O  (cytosol)
   Genes: trpC

24. Tryptophan synthase (indoleglycerol phosphate) (TRPS1), EC 4.2.1.20
   C'-(3-Indolyl)-glycerol 3-phosphate + L-Serine -> Glyceraldehyde 3-phosphate + H2O + L-Tryptophan  (cytosol)
   Genes: trpA and trpB

25. Tryptophanyl-tRNA synthetase (TRPTRS), EC 6.1.1.2
   ATP + TRNA(Trp) + L-Tryptophan -> AMP + Diphosphate + L-Tryptophanyl-tRNA(Trp)  (cytosol)
   Genes: trpS

26. Phenylalanyl-tRNA synthetase (PHETRS), EC 6.1.1.20
   ATP + L-Phenylalanine + TRNA(Phe) <-> AMP + L-Phenylalanyl-tRNA(Phe) + Diphosphate  (cytosol)
   Genes: pheS and pheT

27. Tyrosyl-tRNA synthetase (TYRTRS), EC 6.1.1.1
   ATP + TRNA(Tyr) + L-Tyrosine -> AMP + Diphosphate + L-Tyrosyl-tRNA(Tyr)  (cytosol)
   Genes: tyrS or tyrS